Ligand: CLDN2
Organism: Homo sapiens
Protein name: Claudin-2

Receptors in cell-cell communication lists:
- CLDN3 (Claudin-3): listed by CellCall (via LIANA), Cellinker (via LIANA), NicheNet v2
- CLDN2 (Claudin-2): listed by CellChatDB v2; CLDN signalling; cell-cell contact; PMID 31942240